Organism: Homo sapiens

Regulation collected from pathway and interaction resources:
1. GABARAP (Gamma-aminobutyric acid receptor-associated protein) activates [this gene product] [HINT, Lit-BM-17, SIGNOR; PMID 21383079, 26902585, 33961781]
2. Binding partners, no direction known: GABARAPL1 [HINT, HuRI, IntAct; PMID 22354992, 33961781, 32296183]; GABARAPL2 [HINT, HuRI, IntAct, Lit-BM-17; PMID 21383079, 26902585, 33961781, 32296183]; RAB2A [HINT, HuRI; PMID 16923123]

Intercellular roles and location: intracellular

Target: TBC1D25
Identifier: Q3MII6
Protein name: TBC1 domain family member 25